Reaction: NADH (MNXM10) + 2 H(+) (MNXM1) + 2 O2 (MNXM735438) + protodeoxyviolaceinate (MNXM97268) = CO2 (MNXM13) + NAD(+) (MNXM8) + proviolacein (MNXM98919) + 2 H2O (WATER)
Mass and charge balanced.
Compounds:
- NADH (MNXM10; chebi:57945), C21H27N7O14P2, charge -2, SMILES NC(=O)C1=CN([C@@H]2O[C@H](COP(=O)([O-])OP(=O)([O-])OC[C@H]3O[C@@H](N4C=NC5=C4N=CN=C5N)[C@H](O)[C@@H]3O)[C@@H](O)[C@H]2O)C=CC1
- H(+) (MNXM1; mnx:PROTON), H, charge 1, SMILES [H+]
- O2 (MNXM735438; chebi:15379), O2, charge 0, SMILES O=O
- protodeoxyviolaceinate (MNXM97268; chebi:90907), C21H14N3O2, charge -1, SMILES O=C([O-])C1=C(C2=CNC3=C2C=CC=C3)C=C(C2=CNC3=C2C=CC=C3)N1
- CO2 (MNXM13; chebi:16526), CO2, charge 0, SMILES O=C=O
- NAD(+) (MNXM8; chebi:57540), C21H26N7O14P2, charge -1, SMILES NC(=O)C1=CC=C[N+]([C@@H]2O[C@H](COP(=O)([O-])OP(=O)([O-])OC[C@H]3O[C@@H](N4C=NC5=C4N=CN=C5N)[C@H](O)[C@@H]3O)[C@@H](O)[C@H]2O)=C1
- proviolacein (MNXM98919; chebi:131916), C20H13N3O2, charge 0, SMILES O=C1N=C(C2=CNC3=C2C=C(O)C=C3)C=C1C1=CNC2=C1C=CC=C2
- H2O (WATER; mnx:WATER), H2O, charge 0, SMILES [H]O[H]

The same reaction in each source database:
- Rhea: protodeoxyviolaceinate + NADH + 2 O2 + 2 H(+) = proviolacein + CO2 + NAD(+) + 2 H2O

Names: protodeoxyviolaceinate monooxygenase
EC numbers: 1.14.13.217 (protodeoxyviolaceinate monooxygenase)
Source identifiers: Rhea 49752
MetaNetX MNXR169392
